Curated chemical-gene interactions, Comparative Toxicogenomics Database
Organism: Eisenia andrei

The compound results in decreased activity of protein:
- ACHE (PMID 23666323)

The compound results in increased activity of protein:
- CAT (PMID 23666323)

Effects on cell and tissue processes:
- the compound results in increased glutathione transferase activity (PMID 23666323)

Compound: Malathion (MeSH D008294)
